volatile cinnamoic ester biosynthesis

Organisms with evidence: Pimpinella anisum, Rosa chinensis, Clarkia breweri, Ocimum basilicum
Source: MetaCyc

Identifier: PWY-4201
Pathway class: Cinnamate Biosynthesis; Metabolic Clusters
Expected taxonomic range: Magnoliopsida
Expected taxonomic range: Magnoliopsida

Reactions in order:
1. S-adenosyl-L-methionine + cinnamate => methylcinnamate + S-adenosyl-L-homocysteine (RXN-6721)
   enzyme: S-adenosyl-L-methionine:cinnamic acid carboxymethyltransferase, gene not recorded; inhibited by Cu2+
2. S-adenosyl-L-methionine + isoeugenol => H+ + isomethyleugenol + S-adenosyl-L-homocysteine (EC 2.1.1.146, 2.1.1.279; 2.1.1.146-RXN)
   enzyme: SAM isoeugenol O-methyltransferase [Pimpinella anisum], encoded by AIMT1 (B8RCD3)
   enzyme: S-adenosyl-L-methionine:isoeugenol-O-methyltransferase, gene not recorded (protein IEMT1 subunit); inhibited by Fe3+, Mn2+, Fe2+, Cu2+, Zn2+
   enzyme: S-adenosyl-L-methionine eugenol-O-methyltransferase [Rosa chinensis], encoded by OMT1 (Q7X9J1)
   enzyme: SAM isoeugenol O-methyltransferase [Clarkia breweri], encoded by IEMT1
3. S-adenosyl-L-methionine + eugenol => H+ + methyleugenol + S-adenosyl-L-homocysteine (EC 2.1.1.146; RXN-6741)
   enzyme: S-adenosyl-L-methionine eugenol-O-methyltransferase [Rosa chinensis], encoded by OMT1 (Q7X9J1)
   enzyme: S-adenosyl-L-methionine:eugenol-O-methyltransferase, gene not recorded (protein IEMT1 subunit); inhibited by Mn2+, Fe3+, Fe2+, Cu2+, Zn2+
   enzyme: S-adenosyl-L-methionine:eugenol-O-methyltransferase, gene not recorded (protein EOMT1 subunit)
   enzyme: S-adenosyl-L-methionine:eugenol-O-methyltransferase [Clarkia breweri], encoded by IEMT1
   enzyme: S-adenosyl-L-methionine:eugenol-O-methyltransferase [Ocimum basilicum], encoded by EOMT1
4. S-adenosyl-L-methionine + chavicol => H+ + methylchavicol + S-adenosyl-L-homocysteine (EC 2.1.1.146; RXN-6742)
   enzyme: S-adenosyl-L-methionine:chavicol-O-methyltransferase, gene not recorded (protein CVOMT1 subunit)
   enzyme: SAM: chavicol O- methyltransferase, gene not recorded
   enzyme: S-adenosyl-L-methionine:chavicol-O-methyltransferase [Ocimum basilicum], encoded by CVOMT1

Genes (5): AIMT1, OMT1, IEMT1, EOMT1, CVOMT1
